MNXR204302: reaction in the MetaNetX namespace

Reaction: alpha-D-galactose (MNXM1364486) + GD2 (MNXM1563988) = GD1b (MNXM1563986) + H2O (WATER)
Not balanced or not checked.
Compounds:
- alpha-D-galactose (MNXM1364486; chebi:28061), C6H12O6, charge 0, SMILES OC[C@H]1O[C@H](O)[C@H](O)[C@@H](O)[C@H]1O
- GD2 (MNXM1563988; vmhM:gd2_hs), C61H101N4O34*, charge -2, SMILES [*]C(=O)N[C@@H](CO[C@@H]1O[C@H](CO)[C@@H](O[C@@H]2O[C@H](CO)[C@H](O[C@@H]3O[C@H](CO)[C@H](O)[C@H](O)[C@H]3NC(C)=O)[C@H](O[C@]3(C(=O)[O-])C[C@H](O)[C@@H](NC(C)=O)C([C@H](O)[C@@H](CO)O[C@]4(C(=O)[O-])C[C@H](O)[C@@H](NC(C)=O)C([C@H](O)[C@H](O)CO)O4)O3)[C@H]2O)[C@H](O)[C@H]1O)[C@H](O)/C=C/CCCCCCCCCCCCC
- GD1b (MNXM1563986; vmhM:gd1b_hs), C67H111N4O39*, charge -2, SMILES [*]C(=O)N[C@@H](CO[C@@H]1O[C@H](CO)[C@@H](O[C@@H]2O[C@H](CO)[C@H](O[C@@H]3O[C@H](CO)[C@H](O)[C@H](O[C@@H]4O[C@H](CO)[C@H](O)[C@H](O)[C@H]4O)[C@H]3NC(C)=O)[C@H](O[C@]3(C(=O)[O-])C[C@H](O)[C@@H](NC(C)=O)[C@H]([C@H](O)[C@@H](CO)O[C@]4(C(=O)[O-])C[C@H](O)[C@@H](NC(C)=O)[C@H]([C@H](O)[C@H](O)CO)O4)O3)[C@H]2O)[C@H](O)[C@H]1O)[C@H](O)/C=C/CCCCCCCCCCCCC
- H2O (WATER; mnx:WATER), H2O, charge 0, SMILES [H]O[H]

The same reaction in each source database:
- VMH BGAL3l: Water + GD1b => D-Galactose + GD2
